A compound

Properties
  Formula: C6H11NO8P2
  Exact mass: 286.996
  Mol weight: 287.101

Reactions
  [5-(Aminomethyl)furan-3-yl]methyl phosphate + ATP <=> this compound + ADP (R11039, EC 2.7.4.31)
  this compound + gamma-Glutamyltyramine <=> (4-{4-[2-(gamma-L-Glutamylamino)ethyl]phenoxymethyl}furan-2-yl)methanamine + Diphosphate (R11040, EC 2.5.1.131)

Pathways
  Methane metabolism (map00680)
  Metabolic pathways (map01100)
  Biosynthesis of cofactors (map01240)

Modules
  Methanofuran biosynthesis (M00935)

Name of this compound: [5-(Aminomethyl)furan-3-yl]methyl diphosphate
KEGG compound C21069
Also called: 5-(Aminomethyl)-3-furanmethanol diphosphate

Cross-references
  PubChem: 295369331
